Organism: Homo sapiens

Regulation collected from pathway and interaction resources:
1. AKT1 (RAC-alpha serine/threonine-protein kinase) activates [this gene product] [SIGNOR; PMID 16892082]
2. ARNT+HIF1A complex activates [this gene product] [SPIKE; PMID 14517667]
3. SRC (Proto-oncogene tyrosine-protein kinase Src) activates (majority of sources) or inhibits [this gene product] [Lit-BM-17, PhosphoSite, REACH, RLIMS-P, SIGNOR, Sparser, iPTMnet; PMID 28054552]
4. ULK1 (Serine/threonine-protein kinase ULK1) activates [this gene product] [PhosphoSite, SIGNOR; PMID 27153534]
5. ULK2 (Serine/threonine-protein kinase ULK2) activates [this gene product] [SIGNOR; PMID 27153534]
6. Signalling regulators without a cited paper, each activates [this gene product]: ARNT, HIF1A [Wang]; PRKN [KEGG-MEDICUS]
7. ARNT+HIF1A complex induces transcription of [this gene product] [SIGNOR; PMID 27692180]
8. EPAS1 (Endothelial PAS domain-containing protein 1) regulates transcription of [this gene product] [PAZAR; PMID 20061373]
9. FOXP3 (Forkhead box protein P3) regulates transcription of [this gene product] [HTRIdb; PMID 20554955]
10. GLI2 (Transcription activator GLI2) induces transcription of [this gene product] [GEREDB, TFactS; PMID 11091085]
11. NCOR1 (Nuclear receptor corepressor 1) induces transcription of [this gene product] [IntAct; PMID 26120082]
12. Transcription factors without a cited paper, each regulates transcription of [this gene product]: HIF1A [KEGG, RegNetwork, TRED, DoRothEA confidence A]
13. Phosphorylation at Ser124 by ULK1 [PhosphoSite, SIGNOR; PMID 27153534]; ULK2 [SIGNOR; PMID 27153534]
14. Phosphorylation at Ser364 by ULK1 [PhosphoSite, SIGNOR; PMID 27153534]; ULK2 [SIGNOR; PMID 27153534]
15. Phosphorylation at Tyr732 by SRC [PhosphoSite, REACH, RLIMS-P, SIGNOR, Sparser; PMID 28054552]
16. Binding partners, no direction known: APP [HINT, InnateDB; PMID 21244100, 21832049]; ENO2 [HPRD, SPIKE; PMID 16169070]; [this gene product] [BioGRID, HINT; PMID 10574795, 28054552, 9493266]; MYC [KEGG]; SCMH1 [HPRD, SPIKE; PMID 16169070, 16713569]; SETD2 [KEGG]; VDAC1 [HPRD, Lit-BM-17, SPIKE; PMID 10978502, 22304920, 16189514]

Intercellular roles and location: intracellular

Target: HK1
Identifier: P19367
Protein name: Hexokinase-1